A drug

## Properties
- Formula: C5H15N2O3PS. 3H2O
- Exact mass: 268.0858
- Mol weight: 268.27

## Efficacy
- Radioprotector (topical)

This drug is Amifostine (USP).
KEGG drug D00226
Also called: Amifostine hydrate; Ethyol (TN)

## Classification
- Anatomical Therapeutic Chemical (ATC) classification > V VARIOUS > V03 ALL OTHER THERAPEUTIC PRODUCTS > V03A ALL OTHER THERAPEUTIC PRODUCTS > V03AF Detoxifying agents for antineoplastic treatment > V03AF05 Amifostine
- USP drug classification > Antineoplastics > Antineoplastic Adjuncts/Mitigators > Amifostine

## Comment
- Reduce the cumulative renal toxicity associated with repeated administration of cisplatin in patients with advanced ovarian cancer.
- ATC code: V03AF05
- Chemical structure group: DG01163

## Cross-references
- CAS: 112901-68-5
- PubChem: 7847293
- LigandBox: D00226
